ACACA (acetyl-CoA carboxylase alpha)
Signalling relations curated in SPIKE. Organism: Homo sapiens.

- Upstream: AMPK inhibits (-) ACACA by phosphorylation [Chen 2000, PMID 11052978]
- Upstream: MYC activates (+) ACACA by transcription regulation. MYC putative target genes [Zeller 2006, PMID 17093053]
- Interacts with: ILK (Y2H) [PMID 17145710]; SIRT1 (IP) [PMID 19343720]; CHGB (IP) [PMID 16169070, 16713569]; MCC (Y2H) [PMID 17145710]; ATXN1 (IP) [PMID 16713569]; BRCA1 (IP) [PMID 12360400, 16326698, 16713569]; AKR1B10 [PMID 18056116]; CIAO1 (Y2H) [PMID 17145710, 17353931]